Phosphatidylinositol signaling pathway in Rattus norvegicus (Rat)

Class: Signal transduction

Member: Inositol polyphosphate-4-phosphatase type I A, gene Inpp4a, UniProt Q62784, EC 3.1.3.66
  a 1,2-diacyl-sn-glycero-3-phospho-(1D-myo-inositol-3,4-bisphosphate) + H2O => a 1,2-diacyl-sn-glycero-3-phospho-(1D-myo-inositol-3-phosphate) + phosphate [RHEA:17193] PMID:7608176
  1D-myo-inositol 3,4-bisphosphate + H2O => 1D-myo-inositol 3-phosphate + phosphate [RHEA:43388] PMID:7608176
  1D-myo-inositol 1,3,4-trisphosphate + H2O => 1D-myo-inositol 1,3-bisphosphate + phosphate [RHEA:43392] PMID:7608176
  Location: Early endosome membrane. Recycling endosome membrane. Cell membrane. Nucleus. Cytoplasm. Postsynaptic density
  Evidence for the pathway: experimental (PMID:7608176)
Member: Type II inositol 3,4-bisphosphate 4-phosphatase, gene Inpp4b, UniProt Q9QWG5, EC 3.1.3.66
  a 1,2-diacyl-sn-glycero-3-phospho-(1D-myo-inositol-3,4-bisphosphate) + H2O = a 1,2-diacyl-sn-glycero-3-phospho-(1D-myo-inositol-3-phosphate) + phosphate [RHEA:17193] PMID:9295334
  1D-myo-inositol 3,4-bisphosphate + H2O = 1D-myo-inositol 3-phosphate + phosphate [RHEA:43388] PMID:9295334
  1D-myo-inositol 1,3,4-trisphosphate + H2O = 1D-myo-inositol 1,3-bisphosphate + phosphate [RHEA:43392] PMID:9295334
  Regulation: Strongly inhibited by inositol hexakisphosphate.
  Evidence for the pathway: experimental (PMID:9295334)
